CIE and CDE pathways showing lipid content and regulatory molecules
Clathrin-Independent Endocytosis: A unique Platform for Cell Signaling and PM Remodeling. Julie G. Donaldson, et al. Cell Signal. ;21(1):1-6. PMC2754696, Figure 1

Schematic illustration of CIE and CDE pathways showing lipid content and regulatory molecules. Constitutive CIE vesicles contain cargo such as MHCI (blue bars) while CDE vesicles contain cargo such as transferrin receptor (green bars). CIE vesicles lose PIP2 and may acquire Rab5 prior to fusion with Rab5, EEA1-positive, “classical” early endosome (EE) containing CDE cargo. From here, CIE cargo may go on to late endosomes (LE) and lysosomes for degradation. CIE cargo destined for recycling reaches the endosomal recycling compartment (ERC) either directly or after fusion with “classical” EE and is recycled back out to the PM via tubular membranes that do not contain CDE cargo. Recycling back out to the PM requires Rab22 and probably Rab8 for tubule formation and Rab11, Arf6, Par 3, Par6, Cdc42 and actin for fusion back to the PM. Activation of Arf6, Ras and Src leads to PM ruffling and macropinocytosis that alters the architecture of the CIE. Macropinosomes mature from PIP2/PIP3-containing by loss of PIP2, acquisition of Rab5 and loss of PIP3. The bulk of the macropinosome membrane is recycled back out to the PM using CIE pathway recycling components.

Possible Homo sapiens genes, matched automatically to the figure's text: SRC, ARF6, CDC42, EHD3
